MNXR149999: reaction in the MetaNetX namespace

Reaction: beta-cryptoxanthin = Thermocryptoxanthin
Not balanced or not checked.
Compounds:
- beta-cryptoxanthin (MNXM729605; chebi:10362), C40H56O, charge 0, SMILES CC1=C(/C=C/C(C)=C/C=C/C(C)=C/C=C/C=C(C)/C=C/C=C(C)/C=C/C2=C(C)C[C@@H](O)CC2(C)C)C(C)(C)CCC1
- Thermocryptoxanthin (MNXM740220; chebi:80226), C54H80O7, charge 0, SMILES CC1=C(/C=C/C(C)=C/C=C/C(C)=C/C=C/C=C(C)/C=C/C=C(C)/C=C/C2=C(C)C[C@@H](OC3O[C@H](COC(=O)CCCCC(C)C)[C@@H](O)[C@H](O)[C@H]3O)CC2(C)C)C(C)(C)CCC1

The same reaction in each source database:
- KEGG R07578: beta-Cryptoxanthin <=> Thermocryptoxanthin
